Non‐coding RNA‐associated competitive endogenous RNA regulatory networks: Novel diagnostic and therapeutic opportunities for hepatocellular carcinoma
Non‐coding RNA‐associated competitive endogenous RNA regulatory networks: Novel diagnostic and therapeutic opportunities for hepatocellular carcinoma. Sattar Khashkhashi Moghadam, et al. J Cell Mol Med. 2022 Jan;26(2):287-305. PMC8743668, F2

Molecular mechanism of relation between miR‐26a‐5p, miR‐26b‐5p and DLGAP1‐AS1: DLGAP1‐AS1, by acting as sponge for miR‐26a‐5p and miR‐26b‐5p, enhances the levels of an oncogenic cytokine IL‐6 that can activate JAK2/STAT3 signalling pathway and reciprocally elevate the transcriptional activity of DLGAP1‐AS1, thus forming a positive feedback loop. DLGAP1‐AS1 can also activate Wnt/β‐catenin pathway by positively regulating CDK8 and LRP6, downstream genes of miR‐26a/b‐5p. In this manner, DLGAP1‐AS1 contributes to HCC tumorigenesis and EMT by sponging miR‐26a‐5p and miR‐26b‐5p. On the contrary, DLGAP1‐AS1 knockdown significantly increases miR‐486‐5P levels and suppresses cell proliferation in HCC. The high expression of miR‐486‐5p leads to reduced cell proliferation, and miR‐486‐5p suppression is able to offset the impact of DLGAP1‐AS1 silencing on HCC cell proliferation and apoptosis. H3F3B acts as a target of miR‐486‐5p and is positively regulated by DLGAP1‐AS1 in HCC. The up‐regulation of DLGAP1‐AS1 can partly revive the declined cell proliferation in response to DLGAP1‐AS1 knockdown

Possible Homo sapiens genes, matched automatically to the figure's text: CDK8, LRP6, DLGAP1-AS1, STAT3, JAK2
Possible Mus musculus genes, matched automatically to the figure's text: H3f3b, Cdk8, Lrp6, Stat3, Jak2
